Compound: Complement component 5b
KEGG compound C22545
Also called: C5b

[Properties]
* Sequence: (A chain) LHMKTLLPVS KPEIRSYFPE SWLWEVHLVP RRKQLQFALP DSLTTWEIQG VGISNTGICV ADTVKAKVFK DVFLEMNIPY SVVRGEQIQL KGTVYNYRTS GMQFCVKMSA VEGICTSESP VIDHQGTKSS KCVRQKVEGS SSHLVTFTVL PLEIGLHNIN FSLETWFGKE ILVKTLRVVP EGVKRESYSG VTLDPRGIYG TISRRKEFPY RIPLDLVPKT EIKRILSVKG LLVGEILSAV LSQEGINILT HLPKGSAEAE LMSVVPVFYV FHYLETGNHW NIFHSDPLIE KQKLKKKLKE GMLSIMSYRN ADYSYSVWKG GSASTWLTAF ALRVLGQVNK YVEQNQNSIC NSLLWLVENY QLDNGSFKEN SQYQPIKLQG TLPVEARENS LYLTAFTVIG IRKAFDICPL VKIDTALIKA DNFLLENTLP AQSTFTLAIS AYALSLGDKT HPQFRSIVSA LKREALVKGN PPIYRFWKDN LQHKDSSVPN TGTARMVETT AYALLTSLNL KDINYVNPVI KWLSEEQRYG GGFYSTQDTI NAIEGLTEYS LLVKQLRLSM DIDVSYKHKG ALHNYKMTDK NFLGRPVEVL LNDDLIVSTG FGSGLATVHV TTVVHKTSTS EEVCSFYLKI DTQDIEASHY RGYGNSDYKR IVACASYKPS REESSSGSSH AVMDISLPTG ISANEEDLKA LVEGVDQLFT DYQIKDGHVI LQLNSIPSSD FLCVRFRIFE LFEVGFLSPA TFTVYEYHRP DKQCTMFYST SNIKIQKVCE GAACKCVEAD CGQMQEELDL TISAETRKQT ACKPEIAYAY KVSITSITVE NVFVKYKATL LDIYKTGEAV AEKDSEITFI KKVTCTNAEL VKGRQYLIMG KEALQIKYNF SFRYIYPLDS LTWIEYWPRD TTCSSCQAFL ANLDEFAEDI FLNGC (B chain) QEQTYVISAP KIFRVGASEN IVIQVYGYTE AFDATISIKS YPDKKFSYSS GHVHLSSENK FQNSAILTIQ PKQLPGGQNP VSYVYLEVVS KHFSKSKRMP ITYDNGFLFI HTDKPVYTPD QSVKVRVYSL NDDLKPAKRE TVLTFIDPEG SEVDMVEEID HIGIISFPDF KIPSNPRYGM WTIKAKYKED FSTTGTAYFE VKEYVLPHFS VSIEPEYNFI GYKNFKNFEI TIKARYFYNK VVTEADVYIT FGIREDLKDD QKEMMQTAMQ NTMLINGIAQ VTFDSETAVK ELSYYSLEDL NNKYLYIAVT VIESTGGFSE EAEIPGIKYV LSPYKLNLVA TPLFLKPGIP YPIKVQVKDS LDQLVGGVPV TLNAQTIDVN QETSDLDPSK SVTRVDDGVA SFVLNLPSGV TVLEFNVKTD APDLPEENQA REGYRAIAYS SLSQSYLYID WTDNHKALLV GEHLNIIVTP KSPYIDKITH YNYLILSKGK IIHFGTREKF SDASYQSINI PVTQNMVPSS RLLVYYIVTG EQTAELVSDS VWLNIEEKCG NQLQVHLSPD ADAYSPGQTV SLNMATGMDS WVALAAVDSA VYGVQRGAKK PLERVFQFLE KSDLGCGAGG GLNNANVFHL AGLTFLTNAN ADDSQENDEP CKEIL (Disulfide bridge: A59-B549)
* Type: Peptide
* Organism: Homo sapiens

[Pathways]
* Complement and coagulation cascades (map04610)

[Networks]
* Complement cascade (nt06513)

[Cross-references]
* PubChem: 497619904
